Tis7-Sin3-Hdac1-Ncor1-Sap30 complex
Mus musculus, CORUM

Functions: DNA topological change; negative regulation of transcription, DNA-templated; chromosome organization; nucleus
Purification: two hybrid;  coimmunoprecipitation
Reference: PMID 12198164

Subunits (5):
- Hdac1 (histone deacetylase 1): Histone deacetylase 1
- Ifrd1 (interferon-related developmental regulator 1): Interferon-related developmental regulator 1 
- Ncor1 (nuclear receptor co-repressor 1): Nuclear receptor corepressor 1 
- Sap30 (Sin3A associated protein 30): Histone deacetylase complex subunit SAP30 
- Sin3b (transcriptional regulator, SIN3B (yeast)): Paired amphipathic helix protein Sin3b
